The Fanconi anemia/BRCA repair pathway
Clinical Application of Poly(ADP-Ribose) Polymerase Inhibitors in High-Grade Serous Ovarian Cancer. Eileen E. Parkes, et al. Oncologist. 2016 May;21(5):586-593. PMC4861365, Figure 1

The Fanconi anemia/BRCA repair pathway. Following DNA damage, ataxia telangiectasia and Rad3-related kinase (ATR) and its binding partner ATR interacting protein (ATRIP) are activated, and in turn activate Fanconi Anemia complex 1. This ubiquinates FANCD2/FANCI, which then colocalize with other key repair proteins on the damaged DNA. Following repair of DNA, FANCD2/FANCI are deubiquinated allowing replication to proceed.Abbreviations: ATR, ataxia telangiectasia and Rad3-related kinase; ATRIP, binding partner ATR interacting protein; Ub, ubiquinated.

Automatic matches of the figure's words to Homo sapiens gene names (unchecked): ATRIP, ATR, FANCI, FANCD2, USP1, BRCA1, BRCA2, RAD51
